RASSF1 (Ras association domain family member 1)
Homo sapiens, PhosphoSitePlus regulatory sites

Protein type: Tumor suppressor
UniProt: Q9NS23-2

Modified sites with a known effect (8):
- S131 phosphorylation: EWETPDLsQAEIEQK | function: activity, induced; molecular association, regulation; intracellular localization | process: carcinogenesis, altered; signaling pathway regulation; cell growth, altered | protein binding: XPA (induced); RASSF1 iso2 (induced); MST2 (induced) | PMID 19962312; 22389451; 25368379
- S175 phosphorylation: LKLVRPVsVPSSKKP | function: molecular association, regulation | process: apoptosis, inhibited | protein binding: TRAIL-R1 (disrupted); 14-3-3 zeta (induced); 14-3-3 epsilon (induced); TNF-R1 (disrupted); MOAP1 (disrupted) | PMID 20069457
- S178 phosphorylation: VRPVSVPsSKKPPSL | function: molecular association, regulation | process: apoptosis, inhibited | protein binding: TRAIL-R1 (disrupted); 14-3-3 zeta (induced); 14-3-3 epsilon (induced); TNF-R1 (disrupted); MOAP1 (disrupted) | PMID 20069457
- S179 phosphorylation: RPVSVPSsKKPPSLQ | function: molecular association, regulation | process: apoptosis, inhibited | protein binding: TRAIL-R1 (disrupted); 14-3-3 zeta (induced); 14-3-3 epsilon (induced); TNF-R1 (disrupted); MOAP1 (disrupted) | PMID 20069457
- S184 phosphorylation: PSSKKPPsLQDARRG | function: molecular association, regulation; intracellular localization | process: cell cycle regulation | note: Phosphorylated RASSF1 regulates association with microtubules and ability to induce mitotic arrest. | PMID 24197116
- S197 phosphorylation: RGPGRGTsVRRRTSF | process: cytoskeletal reorganization | PMID 18514071
- T202 phosphorylation: GTSVRRRtSFYLPKD | domain RA | function: protein degradation; molecular association, regulation; ubiquitination | process: cell cycle regulation | protein binding: TUBA1A (disrupted) | note: APC/C-dependent ubiquitination of RASSF1 | PMID 17563743; 21874044
- S203 phosphorylation: TSVRRRTsFYLPKDA | domain RA | function: protein degradation; molecular association, regulation; ubiquitination | process: cell cycle regulation; apoptosis, altered; apoptosis, inhibited; cytoskeletal reorganization; transcription, altered | protein binding: TUBA1A (disrupted); SKP2 (induced); CDC20 (disrupted) | note: APC/C-dependent ubiquitination of RASSF1 | PMID 17563743; 18071316; 18514071; 19276349; 20655196; 21874044
